DTTP biosynthesis in Anaplasma marginale (strain St. Maries)

Class: Pyrimidine metabolism

Member: Flavin-dependent thymidylate synthase, gene thyX (AM170), UniProt Q5PBM3, EC 2.1.1.148
  dUMP + (6R)-5,10-methylene-5,6,7,8-tetrahydrofolate + NADPH + H(+) = dTMP + (6S)-5,6,7,8-tetrahydrofolate + NADP(+) [RHEA:29043]
  Cofactors: FAD
  Evidence for the pathway: by sequence model
